Adenosine–A2A receptor signaling mediates NK cell immunosuppression and ferroptosis resistance in the tumor microenvironment
Interplay between natural killer cells and ferroptosis: novel insights in tumor immunity and therapeutic potential. Jing Sun, et al. Cell Commun Signal. 2026;24(NA). PMC12947366, F7

Adenosine–A2A receptor signaling mediates NK cell immunosuppression and ferroptosis resistance in the tumor microenvironment. Tumor cells overexpress ectonucleotidases CD39 and CD73, which sequentially hydrolyze extracellular ATP/ADP to AMP and adenosine. Accumulated adenosine binds to the A2A receptor on NK cells, activating the Gs protein (Gα, Gβ, and Gγ subunits) and stimulating adenylate cyclase (AC) to increase intracellular cAMP levels. Elevated cAMP activates protein kinase A (PKA), which phosphorylates CREB and modulates transcriptional programs via CRE and NF-κB binding sites, leading to increased IL-10 production and reduced IFN-γ expression, thereby suppressing NK cell cytotoxicity. In parallel, tumor-derived lactate—exported via monocarboxylate transporters (MCT)—contributes to lipid peroxidation and ferroptosis in susceptible cells. However, adenosine–PKA signaling upregulates antioxidant pathways, conferring ferroptosis resistance in NK cells. Together, these mechanisms promote immune evasion in the tumor microenvironment
